Target family: Oxoglutarate receptor
Class: G protein-coupled receptor

Members:
oxoglutarate receptor: OXGR1 (oxoglutarate receptor 1)